# RUN and FYVE domain-containing protein 4
KEGG ortholog K28542
Symbol: RUFY4

Genes in model organisms:
  Homo sapiens (human): RUFY4
  Rattus norvegicus (rat): Rufy4
